Reaction: 5,10-Methenyltetrahydrofolyl-glutamate (MNXM164327) + ADP (MNXM40333) + phosphate (MNXM9) = (6S)-5-Formyltetrahydrofolyl-glutamate (MNXM165307) + ATP (MNXM3)
Not balanced or not checked.
Compounds:
- 5,10-Methenyltetrahydrofolyl-glutamate (MNXM164327; sabiorkM:25274)
- ADP (MNXM40333; chebi:456216), C10H12N5O10P2, charge -3, SMILES NC1=NC=NC2=C1N=CN2[C@@H]1O[C@H](COP(=O)([O-])OP(=O)([O-])[O-])[C@@H](O)[C@H]1O
- phosphate (MNXM9; chebi:43474), HO4P, charge -2, SMILES [H]OP(=O)([O-])[O-]
- (6S)-5-Formyltetrahydrofolyl-glutamate (MNXM165307; sabiorkM:25187)
- ATP (MNXM3; chebi:30616), C10H12N5O13P3, charge -4, SMILES NC1=NC=NC2=C1N=CN2[C@@H]1O[C@H](COP(=O)([O-])OP(=O)([O-])OP(=O)([O-])[O-])[C@@H](O)[C@H]1O

The same reaction in each source database:
- SABIO-RK: ATP + (6S)-5-Formyltetrahydrofolyl-glutamate = ADP + Phosphate + 5,10-Methenyltetrahydrofolyl-glutamate

Names: 5-formyltetrahydrofolate cyclo-ligase
EC numbers: 6.3.3.2 (5-formyltetrahydrofolate cyclo-ligase)
Source identifiers: SABIO-RK 10350
MetaNetX MNXR129639
